Possible Homo sapiens genes, matched automatically to the figure's text: PPP3CA, PPP3CC, PPP3R1, PPP3CB, PPP3R2

Caption: Proposed mechanisms of ADS-4 in azole responses and resistance. Azole stress activates ads-4 transcription by an unknown signaling pathway, and then ADS-4 activates transcription of downstream genes (indicted in rectangles) involved in biological processes important to azole adaptation and resistance.
Paper: Transcription Factor ADS-4 Regulates Adaptive Responses and Resistance to Antifungal Azole Stress. Kangji Wang, et al. Antimicrob Agents Chemother. 2015 Sep;59(9):5396-5404. PMC4538554, F7
Pathway figure: Proposed mechanisms of ADS-4 in azole responses and resistance
